TRPM7 (Homo sapiens): relations recorded in HumanCyc
These relations were computed from reaction records, so a cited paper may support only one of the underlying steps.

TRPM7 catalyses a step that follows the step catalysed by OGA [PMID 11788610].